Organism: Homo sapiens

Regulation collected from pathway and interaction resources:
ITGAL (Integrin alpha-L) activates [this gene product] [BioGRID, CellPhoneDB, DIP, HINT, HPMR, IntAct, KEGG, Lit-BM-17, SIGNOR, SPIKE, Wang; PMID 11786177, 12526797, 16595626, 11279101, 12208882, 22956999, 29997244, 14507735, 16354667, 23994464, 16189514]
ITGB2 (Integrin beta-2) activates [this gene product] [BioGRID, HINT, HPMR, HPRD, InnateDB, SPIKE, Wang; PMID 10352278, 20187292, 7642561, 11279101, 14507735, 16354667, 12208882, 16189514]
ITGAM (Integrin alpha-M) activates [this gene product] [HPRD, SIGNOR, Wang; PMID 11073102, 9488691, 23994464]
ADAM17 (Disintegrin and metalloproteinase domain-containing protein 17) inhibits [this gene product] [Sparser, Wang; PMID 22846676]
ITGAL+ITGB2 complex activates [this gene product] [CellPhoneDB, SIGNOR; PMID 12808052]
MARCHF9 (E3 ubiquitin-protein ligase MARCHF9) inhibits [this gene product] [SIGNOR; PMID 17174307]
MET (Hepatocyte growth factor receptor) acts on [this gene product] [Cellinker; PMID 28536399]
MYC (Myc proto-oncogene protein) inhibits [this gene product] [SPIKE; PMID 17093053]
SPN (Leukosialin) acts on [this gene product] [CellPhoneDB, HPRD; PMID 1683685]
STAT1 (Signal transducer and activator of transcription 1-alpha/beta) activates [this gene product] [SPIKE; PMID 19935876]
TNF (Tumor necrosis factor) activates [this gene product] [REACH, Sparser, Wang; PMID 21474822]
Signalling regulators without a cited paper, each activates [this gene product]: ANGPT1, CCL2, CD40, CD40LG, CD58, CRP, CSF2, CTF1, CXCL8, EDN1, EDN3, ELANE, FGF2, FN1, FOSB, IFNG, IL18, IL1B, IL3, IL4, IL5, MAPK1, MST1, MST1R, NFATC1, PLAU, PMEL, PRKCA, PRKCB, PRKCD, PRKCE, PRKCG, PRKCH, PRKCQ, PRL, RELA, RHOG, TNFRSF8, TNFSF12, TP53, TXLNG [Wang]; NFKB1 [KEGG, Wang]
Signalling regulators without a cited paper, each acts on [this gene product]: CD209, CLEC4M [Ramilowski2015]; ITGAM+ITGB2, ITGAX+ITGB2 [CellPhoneDB]
Signalling regulators without a cited paper, each inhibits [this gene product]: IL10, ITGA5, KRT5, NR3C1, PRDX3, PROC, TGFB1 [Wang]
NFKB1 complex induces transcription of [this gene product] [DoRothEA-A, ExTRI, HTRI, NTNU.Curated, TFactS, TRRUST; PMID 10092659, 10228026, 10362102, 10425270, 10553096, 10738944, 10837365, 10891363, 10900176, 10926553, 10946302, 11003570, 11005752, 11034993, 11198351, 11278281, 11278855, 11401521, 11463837, 11571584, 11877286, 12490396, 12691701, 14572618, 15288776, 15480988, 15557193, 15800027, 15843586, 16105834, 16152613, 16317091, 16385502, 16453001, 16455661, 17121934, 17299794, 17699163, 18285351, 18928584, 19074768, 19112102, 19278584, 19351910, 20103608, 20173029, 20823682, 20966395, 21223991, 21354136, 22001597, 22226679, 22337883, 22345292, 22517771, 22708120, 23238746, 23551616, 24506791, 7642556, 7822333, 7957928, 9056676, 9084506, 9188493, 9192770, 9442377, 9445067, 9521860, 9691914, 9733827, 9831247, 9850083, 9888295, 9916895, 9990039]
NFKB1+NFKB2 complex induces transcription of [this gene product] [DoRothEA-A, ExTRI, HTRI, NTNU.Curated, TFactS, TRRUST; PMID 10092659, 10228026, 10362102, 10425270, 10553096, 10738944, 10837365, 10891363, 10900176, 10926553, 10946302, 11003570, 11005752, 11034993, 11198351, 11278281, 11278855, 11401521, 11463837, 11571584, 11877286, 12490396, 12691701, 14572618, 15288776, 15480988, 15557193, 15800027, 15843586, 16105834, 16152613, 16317091, 16385502, 16453001, 16455661, 17121934, 17299794, 17699163, 18285351, 18928584, 19074768, 19112102, 19278584, 19351910, 20103608, 20173029, 20823682, 20966395, 21223991, 21354136, 22001597, 22226679, 22337883, 22345292, 22517771, 22708120, 23238746, 23551616, 24506791, 7642556, 7822333, 7957928, 9056676, 9084506, 9188493, 9192770, 9442377, 9445067, 9521860, 9691914, 9733827, 9831247, 9850083, 9888295, 9916895, 9990039]
NFKB1+REL complex induces transcription of [this gene product] [DoRothEA-A, ExTRI, HTRI, NTNU.Curated, TFactS, TRRUST; PMID 10092659, 10228026, 10362102, 10425270, 10553096, 10738944, 10837365, 10891363, 10900176, 10926553, 10946302, 11003570, 11005752, 11034993, 11198351, 11278281, 11278855, 11401521, 11463837, 11571584, 11877286, 12490396, 12691701, 14572618, 15288776, 15480988, 15557193, 15800027, 15843586, 16105834, 16152613, 16317091, 16385502, 16453001, 16455661, 17121934, 17299794, 17699163, 18285351, 18928584, 19074768, 19112102, 19278584, 19351910, 20103608, 20173029, 20823682, 20966395, 21223991, 21354136, 22001597, 22226679, 22337883, 22345292, 22517771, 22708120, 23238746, 23551616, 24506791, 7642556, 7822333, 7957928, 9056676, 9084506, 9188493, 9192770, 9442377, 9445067, 9521860, 9691914, 9733827, 9831247, 9850083, 9888295, 9916895, 9990039]
NFKB1+RELA complex induces transcription of [this gene product] [DoRothEA-A, ExTRI, HTRI, NTNU.Curated, TFactS, TRRUST; PMID 10092659, 10228026, 10362102, 10425270, 10553096, 10738944, 10837365, 10891363, 10900176, 10926553, 10946302, 11003570, 11005752, 11034993, 11198351, 11278281, 11278855, 11401521, 11463837, 11571584, 11877286, 12490396, 12691701, 14572618, 15288776, 15480988, 15557193, 15800027, 15843586, 16105834, 16152613, 16317091, 16385502, 16453001, 16455661, 17121934, 17299794, 17699163, 18285351, 18928584, 19074768, 19112102, 19278584, 19351910, 20103608, 20173029, 20823682, 20966395, 21223991, 21354136, 22001597, 22226679, 22337883, 22345292, 22517771, 22708120, 23238746, 23551616, 24506791, 7642556, 7822333, 7957928, 9056676, 9084506, 9188493, 9192770, 9442377, 9445067, 9521860, 9691914, 9733827, 9831247, 9850083, 9888295, 9916895, 9990039]
NFKB1+RELB complex induces transcription of [this gene product] [DoRothEA-A, ExTRI, HTRI, NTNU.Curated, TFactS, TRRUST; PMID 10092659, 10228026, 10362102, 10425270, 10553096, 10738944, 10837365, 10891363, 10900176, 10926553, 10946302, 11003570, 11005752, 11034993, 11198351, 11278281, 11278855, 11401521, 11463837, 11571584, 11877286, 12490396, 12691701, 14572618, 15288776, 15480988, 15557193, 15800027, 15843586, 16105834, 16152613, 16317091, 16385502, 16453001, 16455661, 17121934, 17299794, 17699163, 18285351, 18928584, 19074768, 19112102, 19278584, 19351910, 20103608, 20173029, 20823682, 20966395, 21223991, 21354136, 22001597, 22226679, 22337883, 22345292, 22517771, 22708120, 23238746, 23551616, 24506791, 7642556, 7822333, 7957928, 9056676, 9084506, 9188493, 9192770, 9442377, 9445067, 9521860, 9691914, 9733827, 9831247, 9850083, 9888295, 9916895, 9990039]
NFKB2 complex induces transcription of [this gene product] [DoRothEA-A, ExTRI, HTRI, NTNU.Curated, TFactS, TRRUST; PMID 10092659, 10228026, 10362102, 10425270, 10553096, 10738944, 10837365, 10891363, 10900176, 10926553, 10946302, 11003570, 11005752, 11034993, 11198351, 11278281, 11278855, 11401521, 11463837, 11571584, 11877286, 12490396, 12691701, 14572618, 15288776, 15480988, 15557193, 15800027, 15843586, 16105834, 16152613, 16317091, 16385502, 16453001, 16455661, 17121934, 17299794, 17699163, 18285351, 18928584, 19074768, 19112102, 19278584, 19351910, 20103608, 20173029, 20823682, 20966395, 21223991, 21354136, 22001597, 22226679, 22337883, 22345292, 22517771, 22708120, 23238746, 23551616, 24506791, 7642556, 7822333, 7957928, 9056676, 9084506, 9188493, 9192770, 9442377, 9445067, 9521860, 9691914, 9733827, 9831247, 9850083, 9888295, 9916895, 9990039]
NFKB2+REL complex induces transcription of [this gene product] [DoRothEA-A, ExTRI, HTRI, NTNU.Curated, TFactS, TRRUST; PMID 10092659, 10228026, 10362102, 10425270, 10553096, 10738944, 10837365, 10891363, 10900176, 10926553, 10946302, 11003570, 11005752, 11034993, 11198351, 11278281, 11278855, 11401521, 11463837, 11571584, 11877286, 12490396, 12691701, 14572618, 15288776, 15480988, 15557193, 15800027, 15843586, 16105834, 16152613, 16317091, 16385502, 16453001, 16455661, 17121934, 17299794, 17699163, 18285351, 18928584, 19074768, 19112102, 19278584, 19351910, 20103608, 20173029, 20823682, 20966395, 21223991, 21354136, 22001597, 22226679, 22337883, 22345292, 22517771, 22708120, 23238746, 23551616, 24506791, 7642556, 7822333, 7957928, 9056676, 9084506, 9188493, 9192770, 9442377, 9445067, 9521860, 9691914, 9733827, 9831247, 9850083, 9888295, 9916895, 9990039]
NFKB2+RELA complex induces transcription of [this gene product] [DoRothEA-A, ExTRI, HTRI, NTNU.Curated, TFactS, TRRUST; PMID 10092659, 10228026, 10362102, 10425270, 10553096, 10738944, 10837365, 10891363, 10900176, 10926553, 10946302, 11003570, 11005752, 11034993, 11198351, 11278281, 11278855, 11401521, 11463837, 11571584, 11877286, 12490396, 12691701, 14572618, 15288776, 15480988, 15557193, 15800027, 15843586, 16105834, 16152613, 16317091, 16385502, 16453001, 16455661, 17121934, 17299794, 17699163, 18285351, 18928584, 19074768, 19112102, 19278584, 19351910, 20103608, 20173029, 20823682, 20966395, 21223991, 21354136, 22001597, 22226679, 22337883, 22345292, 22517771, 22708120, 23238746, 23551616, 24506791, 7642556, 7822333, 7957928, 9056676, 9084506, 9188493, 9192770, 9442377, 9445067, 9521860, 9691914, 9733827, 9831247, 9850083, 9888295, 9916895, 9990039]
NFKB2+RELB complex induces transcription of [this gene product] [DoRothEA-A, ExTRI, HTRI, NTNU.Curated, TFactS, TRRUST; PMID 10092659, 10228026, 10362102, 10425270, 10553096, 10738944, 10837365, 10891363, 10900176, 10926553, 10946302, 11003570, 11005752, 11034993, 11198351, 11278281, 11278855, 11401521, 11463837, 11571584, 11877286, 12490396, 12691701, 14572618, 15288776, 15480988, 15557193, 15800027, 15843586, 16105834, 16152613, 16317091, 16385502, 16453001, 16455661, 17121934, 17299794, 17699163, 18285351, 18928584, 19074768, 19112102, 19278584, 19351910, 20103608, 20173029, 20823682, 20966395, 21223991, 21354136, 22001597, 22226679, 22337883, 22345292, 22517771, 22708120, 23238746, 23551616, 24506791, 7642556, 7822333, 7957928, 9056676, 9084506, 9188493, 9192770, 9442377, 9445067, 9521860, 9691914, 9733827, 9831247, 9850083, 9888295, 9916895, 9990039]
REL complex induces transcription of [this gene product] [DoRothEA-A, ExTRI, HTRI, NTNU.Curated, TFactS, TRRUST; PMID 10092659, 10228026, 10362102, 10425270, 10553096, 10738944, 10837365, 10891363, 10900176, 10926553, 10946302, 11003570, 11005752, 11034993, 11198351, 11278281, 11278855, 11401521, 11463837, 11571584, 11877286, 12490396, 12691701, 14572618, 15288776, 15480988, 15557193, 15800027, 15843586, 16105834, 16152613, 16317091, 16385502, 16453001, 16455661, 17121934, 17299794, 17699163, 18285351, 18928584, 19074768, 19112102, 19278584, 19351910, 20103608, 20173029, 20823682, 20966395, 21223991, 21354136, 22001597, 22226679, 22337883, 22345292, 22517771, 22708120, 23238746, 23551616, 24506791, 7642556, 7822333, 7957928, 9056676, 9084506, 9188493, 9192770, 9442377, 9445067, 9521860, 9691914, 9733827, 9831247, 9850083, 9888295, 9916895, 9990039]
RELA complex induces transcription of [this gene product] [DoRothEA-A, ExTRI, HTRI, NTNU.Curated, TFactS, TRRUST; PMID 10092659, 10228026, 10362102, 10425270, 10553096, 10738944, 10837365, 10891363, 10900176, 10926553, 10946302, 11003570, 11005752, 11034993, 11198351, 11278281, 11278855, 11401521, 11463837, 11571584, 11877286, 12490396, 12691701, 14572618, 15288776, 15480988, 15557193, 15800027, 15843586, 16105834, 16152613, 16317091, 16385502, 16453001, 16455661, 17121934, 17299794, 17699163, 18285351, 18928584, 19074768, 19112102, 19278584, 19351910, 20103608, 20173029, 20823682, 20966395, 21223991, 21354136, 22001597, 22226679, 22337883, 22345292, 22517771, 22708120, 23238746, 23551616, 24506791, 7642556, 7822333, 7957928, 9056676, 9084506, 9188493, 9192770, 9442377, 9445067, 9521860, 9691914, 9733827, 9831247, 9850083, 9888295, 9916895, 9990039]
RELA+RELB complex induces transcription of [this gene product] [DoRothEA-A, ExTRI, HTRI, NTNU.Curated, TFactS, TRRUST; PMID 10092659, 10228026, 10362102, 10425270, 10553096, 10738944, 10837365, 10891363, 10900176, 10926553, 10946302, 11003570, 11005752, 11034993, 11198351, 11278281, 11278855, 11401521, 11463837, 11571584, 11877286, 12490396, 12691701, 14572618, 15288776, 15480988, 15557193, 15800027, 15843586, 16105834, 16152613, 16317091, 16385502, 16453001, 16455661, 17121934, 17299794, 17699163, 18285351, 18928584, 19074768, 19112102, 19278584, 19351910, 20103608, 20173029, 20823682, 20966395, 21223991, 21354136, 22001597, 22226679, 22337883, 22345292, 22517771, 22708120, 23238746, 23551616, 24506791, 7642556, 7822333, 7957928, 9056676, 9084506, 9188493, 9192770, 9442377, 9445067, 9521860, 9691914, 9733827, 9831247, 9850083, 9888295, 9916895, 9990039]
RELB complex induces transcription of [this gene product] [DoRothEA-A, ExTRI, HTRI, NTNU.Curated, TFactS, TRRUST; PMID 10092659, 10228026, 10362102, 10425270, 10553096, 10738944, 10837365, 10891363, 10900176, 10926553, 10946302, 11003570, 11005752, 11034993, 11198351, 11278281, 11278855, 11401521, 11463837, 11571584, 11877286, 12490396, 12691701, 14572618, 15288776, 15480988, 15557193, 15800027, 15843586, 16105834, 16152613, 16317091, 16385502, 16453001, 16455661, 17121934, 17299794, 17699163, 18285351, 18928584, 19074768, 19112102, 19278584, 19351910, 20103608, 20173029, 20823682, 20966395, 21223991, 21354136, 22001597, 22226679, 22337883, 22345292, 22517771, 22708120, 23238746, 23551616, 24506791, 7642556, 7822333, 7957928, 9056676, 9084506, 9188493, 9192770, 9442377, 9445067, 9521860, 9691914, 9733827, 9831247, 9850083, 9888295, 9916895, 9990039]
REL+RELA complex induces transcription of [this gene product] [DoRothEA-A, ExTRI, HTRI, NTNU.Curated, TFactS, TRRUST; PMID 10092659, 10228026, 10362102, 10425270, 10553096, 10738944, 10837365, 10891363, 10900176, 10926553, 10946302, 11003570, 11005752, 11034993, 11198351, 11278281, 11278855, 11401521, 11463837, 11571584, 11877286, 12490396, 12691701, 14572618, 15288776, 15480988, 15557193, 15800027, 15843586, 16105834, 16152613, 16317091, 16385502, 16453001, 16455661, 17121934, 17299794, 17699163, 18285351, 18928584, 19074768, 19112102, 19278584, 19351910, 20103608, 20173029, 20823682, 20966395, 21223991, 21354136, 22001597, 22226679, 22337883, 22345292, 22517771, 22708120, 23238746, 23551616, 24506791, 7642556, 7822333, 7957928, 9056676, 9084506, 9188493, 9192770, 9442377, 9445067, 9521860, 9691914, 9733827, 9831247, 9850083, 9888295, 9916895, 9990039]
REL+RELB complex induces transcription of [this gene product] [DoRothEA-A, ExTRI, HTRI, NTNU.Curated, TFactS, TRRUST; PMID 10092659, 10228026, 10362102, 10425270, 10553096, 10738944, 10837365, 10891363, 10900176, 10926553, 10946302, 11003570, 11005752, 11034993, 11198351, 11278281, 11278855, 11401521, 11463837, 11571584, 11877286, 12490396, 12691701, 14572618, 15288776, 15480988, 15557193, 15800027, 15843586, 16105834, 16152613, 16317091, 16385502, 16453001, 16455661, 17121934, 17299794, 17699163, 18285351, 18928584, 19074768, 19112102, 19278584, 19351910, 20103608, 20173029, 20823682, 20966395, 21223991, 21354136, 22001597, 22226679, 22337883, 22345292, 22517771, 22708120, 23238746, 23551616, 24506791, 7642556, 7822333, 7957928, 9056676, 9084506, 9188493, 9192770, 9442377, 9445067, 9521860, 9691914, 9733827, 9831247, 9850083, 9888295, 9916895, 9990039]
RELA (Transcription factor p65) induces transcription of [this gene product] [ARACNe-GTEx, DoRothEA-A, ExTRI, HTRI, HTRIdb, IntAct, KEGG, NTNU.Curated, ReMap, RegNetwork, TFactS, TRED, TRRUST, DoRothEA confidence A; PMID 10092659, 10228026, 10553096, 10738944, 10837365, 10926553, 10946302, 11401521, 11463837, 11877286, 12490396, 12691701, 15800027, 15843586, 15946255, 15996193, 16105834, 16317091, 16385502, 16453001, 16455661, 16778171, 17121934, 17537731, 17855547, 18285351, 18928584, 19074768, 19278584, 19351910, 20103608, 20173029, 20823682, 22001597, 22337883, 22345292, 22708120, 22901690, 23238746, 7659084, 7822333, 7957928, 9056676, 9188493, 9192770, 9733827, 9831247, 9888295, 9916895]
NFKB1 (Nuclear factor NF-kappa-B p105 subunit) induces transcription of [this gene product] [ARACNe-GTEx, DoRothEA-A, ENCODE-proximal, ExTRI, HTRI, HTRIdb, KEGG, RegNetwork, TFactS, TRED, TRRUST, DoRothEA confidence A; PMID 10092659, 10553096, 10738944, 10837365, 10926553, 10946302, 11198351, 11401521, 11463837, 11877286, 12490396, 12691701, 15480988, 15800027, 15843586, 16105834, 16317091, 16385502, 16453001, 17121934, 17855547, 18285351, 18928584, 19074768, 20103608, 20173029, 22001597, 22708120, 7957928, 9056676, 9188493, 9192770, 9733827, 9888295, 9916895]
STAT1 (Signal transducer and activator of transcription 1-alpha/beta) induces transcription of [this gene product] [DoRothEA-A, ENCODE-proximal, ExTRI, HOCOMOCO, HTRI, HTRIdb, JASPAR, ORegAnno, PAZAR, RegNetwork, TRED, TRRUST, DoRothEA confidence A; PMID 10830295, 11278281, 11641425, 12651068, 19122651, 22951020, 23347335, 7957928, 9353323, 9888295, 9990314]
STAT3 (Signal transducer and activator of transcription 3) induces transcription of [this gene product] [ARACNe-GTEx, ENCODE-proximal, ExTRI, GEREDB, HOCOMOCO, NTNU.Curated, TRRUST, DoRothEA confidence B; PMID 10830295, 15860735, 18616672, 19741199, 20680966, 21354136, 23178493, 23690481, 8675499]
FOSB+JUN complex induces transcription of [this gene product] [ExTRI, GEREDB, NTNU.Curated; PMID 10425270, 11356008, 11788788, 12832416, 15322261, 20459645, 8871659, 9218873]
FOSB+JUNB complex induces transcription of [this gene product] [ExTRI, GEREDB, NTNU.Curated; PMID 10425270, 11356008, 11788788, 12832416, 15322261, 20459645, 8871659, 9218873]
FOSB+JUND complex induces transcription of [this gene product] [ExTRI, GEREDB, NTNU.Curated; PMID 10425270, 11356008, 11788788, 12832416, 15322261, 20459645, 8871659, 9218873]
FOSL1+JUN complex induces transcription of [this gene product] [ExTRI, GEREDB, NTNU.Curated; PMID 10425270, 11356008, 11788788, 12832416, 15322261, 20459645, 8871659, 9218873]
FOSL1+JUNB complex induces transcription of [this gene product] [ExTRI, GEREDB, NTNU.Curated; PMID 10425270, 11356008, 11788788, 12832416, 15322261, 20459645, 8871659, 9218873]
FOSL1+JUND complex induces transcription of [this gene product] [ExTRI, GEREDB, NTNU.Curated; PMID 10425270, 11356008, 11788788, 12832416, 15322261, 20459645, 8871659, 9218873]
FOSL2+JUN complex induces transcription of [this gene product] [ExTRI, GEREDB, NTNU.Curated; PMID 10425270, 11356008, 11788788, 12832416, 15322261, 20459645, 8871659, 9218873]
FOSL2+JUNB complex induces transcription of [this gene product] [ExTRI, GEREDB, NTNU.Curated; PMID 10425270, 11356008, 11788788, 12832416, 15322261, 20459645, 8871659, 9218873]
FOSL2+JUND complex induces transcription of [this gene product] [ExTRI, GEREDB, NTNU.Curated; PMID 10425270, 11356008, 11788788, 12832416, 15322261, 20459645, 8871659, 9218873]
FOS+JUN complex induces transcription of [this gene product] [ExTRI, GEREDB, NTNU.Curated; PMID 10425270, 11356008, 11788788, 12832416, 15322261, 20459645, 8871659, 9218873]
FOS+JUNB complex induces transcription of [this gene product] [ExTRI, GEREDB, NTNU.Curated; PMID 10425270, 11356008, 11788788, 12832416, 15322261, 20459645, 8871659, 9218873]
FOS+JUND complex induces transcription of [this gene product] [ExTRI, GEREDB, NTNU.Curated; PMID 10425270, 11356008, 11788788, 12832416, 15322261, 20459645, 8871659, 9218873]
JUN complex induces transcription of [this gene product] [ExTRI, GEREDB, NTNU.Curated; PMID 10425270, 11356008, 11788788, 12832416, 15322261, 20459645, 8871659, 9218873]
JUNB complex induces transcription of [this gene product] [ExTRI, GEREDB, NTNU.Curated; PMID 10425270, 11356008, 11788788, 12832416, 15322261, 20459645, 8871659, 9218873]
JUNB+JUND complex induces transcription of [this gene product] [ExTRI, GEREDB, NTNU.Curated; PMID 10425270, 11356008, 11788788, 12832416, 15322261, 20459645, 8871659, 9218873]
JUND complex induces transcription of [this gene product] [ExTRI, GEREDB, NTNU.Curated; PMID 10425270, 11356008, 11788788, 12832416, 15322261, 20459645, 8871659, 9218873]
JUN+JUNB complex induces transcription of [this gene product] [ExTRI, GEREDB, NTNU.Curated; PMID 10425270, 11356008, 11788788, 12832416, 15322261, 20459645, 8871659, 9218873]
JUN+JUND complex induces transcription of [this gene product] [ExTRI, GEREDB, NTNU.Curated; PMID 10425270, 11356008, 11788788, 12832416, 15322261, 20459645, 8871659, 9218873]
PPARG (Peroxisome proliferator-activated receptor gamma) represses transcription of [this gene product] [GEREDB, TRRUST, DoRothEA confidence D; PMID 10512746, 10645917, 17183189, 17425601, 17610002, 18206249, 19345798, 19524923]
REL (Proto-oncogene c-Rel) induces transcription of [this gene product] [DoRothEA-A, ExTRI, HTRI, HTRIdb, NTNU.Curated, RegNetwork, TRED, TRRUST, DoRothEA confidence A; PMID 10706725, 10837365, 10926553, 7957928, 9056676, 9442377]
SP1 (Transcription factor Sp1) induces transcription of [this gene product] [ExTRI, NTNU.Curated, TRRUST, DoRothEA confidence D; PMID 11788788, 15480988, 15860735, 23098564, 23551616]
JUN (Transcription factor Jun) induces transcription of [this gene product] [ExTRI, GEREDB, KEGG, NTNU.Curated, RegNetwork, TRED, DoRothEA confidence A; PMID 11356008, 12832416, 20459645, 9218873]
EGR1 (Early growth response protein 1) induces transcription of [this gene product] [ExTRI, NTNU.Curated, PAZAR, DoRothEA confidence D; PMID 15155664, 8666932, 8773576]
ERG (Transcriptional regulator ERG) represses transcription of [this gene product] [ARACNe-GTEx, ExTRI, NTNU.Curated, SIGNOR, TRRUST, DoRothEA confidence A; PMID 20966395, 22235125, 22337883]
NFKBIA (NF-kappa-B inhibitor alpha) represses transcription of [this gene product] [TRRUST; PMID 12490396, 9733827, 9990039]
PPARA (Peroxisome proliferator-activated receptor alpha) represses transcription of [this gene product] [ExTRI, GEREDB, NTNU.Curated; PMID 11390509, 17610002, 18981151]
RARA (Retinoic acid receptor alpha) induces transcription of [this gene product] [ARACNe-GTEx, ExTRI, RegNetwork, TRED, TRRUST, DoRothEA confidence A; PMID 1355009, 7647034, 7914515]
ETV5 (ETS translocation variant 5) induces transcription of [this gene product] [ExTRI, GOA, NTNU.Curated, TRRUST, DoRothEA confidence D; PMID 15857832, 9572487]
FOS (Protein c-Fos) induces transcription of [this gene product] [ExTRI, GEREDB, KEGG; PMID 11356008, 9218873]
CEBPA (CCAAT/enhancer-binding protein alpha) induces transcription of [this gene product] [PAZAR, TRRUST, DoRothEA confidence A; PMID 9916895]
CNOT7 (CCR4-NOT transcription complex subunit 7) represses transcription of [this gene product] [GOA; PMID 25038453]
CREB1 (Cyclic AMP-responsive element-binding protein 1) induces transcription of [this gene product] [ExTRI, NTNU.Curated, RegNetwork, TRED, DoRothEA confidence D; PMID 14754893]
ETS2 (Protein C-ets-2) induces transcription of [this gene product] [ARACNe-GTEx, ExTRI, GEREDB, TRRUST, DoRothEA confidence A; PMID 9572487]
FEV (Protein FEV) represses transcription of [this gene product] [PAZAR, SIGNOR, TFactS; PMID 12761502]
HDAC1 (Histone deacetylase 1) induces transcription of [this gene product] [TRRUST; PMID 12490396]
IFI16 (Gamma-interferon-inducible protein 16) represses transcription of [this gene product] [TRRUST; PMID 17699163]
MYB (Transcriptional activator Myb) represses transcription of [this gene product] [TRRUST, DoRothEA confidence D; PMID 21953443]
MYC (Myc proto-oncogene protein) induces transcription of [this gene product] [ARACNe-GTEx, DoRothEA-A, ENCODE-proximal, HTRI, HTRIdb, RegNetwork, TRED, DoRothEA confidence A; PMID 12695333]
NFATC1 (Nuclear factor of activated T-cells, cytoplasmic 1) induces transcription of [this gene product] [DoRothEA-A, ExTRI, HTRI, HTRIdb, IntAct, TRRUST, DoRothEA confidence A; PMID 19351910]
NR1H4 (Bile acid receptor) induces transcription of [this gene product] [ExTRI, NTNU.Curated; PMID 15817812]
NR3C1 (Glucocorticoid receptor) represses transcription of [this gene product] [ExTRI, NTNU.Curated; PMID 7659084]
PARK7 (Parkinson disease protein 7) induces transcription of [this gene product] [GOA; PMID 21097510]
RARG (Retinoic acid receptor gamma) induces transcription of [this gene product] [RegNetwork, TRED, TRRUST, DoRothEA confidence A; PMID 1355009]
RXRA (Retinoic acid receptor RXR-alpha) induces transcription of [this gene product] [ExTRI, NTNU.Curated; PMID 7647034]
RXRB (Retinoic acid receptor RXR-beta) induces transcription of [this gene product] [NTNU.Curated; PMID 7647034]
SIRT1 (NAD-dependent protein deacetylase sirtuin-1) represses transcription of [this gene product] [TRRUST; PMID 23238746]
SPI1 (Transcription factor PU.1) induces transcription of [this gene product] [ARACNe-GTEx, ExTRI, PAZAR, RegNetwork, TRED, DoRothEA confidence A; PMID 9572487]
TERF2 (Telomeric repeat-binding factor 2) represses transcription of [this gene product] [GOA; PMID 11927518]
TWIST1 (Twist-related protein 1) induces transcription of [this gene product] [SIGNOR, TRRUST, DoRothEA confidence D; PMID 17487558]
TWIST2 (Twist-related protein 2) induces transcription of [this gene product] [SIGNOR, TRRUST, DoRothEA confidence D; PMID 17487558]
hsa-miR-17-3p;hsa-miR-17* targets the mRNA of [this gene product] [miRTarBase; PMID 19949084, 26935986]
hsa-miR-221 targets the mRNA of [this gene product] [miRTarBase, miRecords; PMID 20110463, 28338009]
hsa-miR-146;hsa-miR-146a targets the mRNA of [this gene product] [miRTarBase; PMID 24867582]
hsa-miR-21 targets the mRNA of [this gene product] [miRTarBase; PMID 21131358]
hsa-miR-222-3p targets the mRNA of [this gene product] [miRTarBase; PMID 28338009]
hsa-miR-223-3p targets the mRNA of [this gene product] [miRTarBase; PMID 33637123]
hsa-miR-29a-3p targets the mRNA of [this gene product] [miRTarBase; PMID 31538414]
Binding partners, no direction known: FGG [HPRD, SPIKE; PMID 7822297, 16189514]; [this gene product] [HINT, HPRD; PMID 12526797, 15099525]; SLC3A2 [HPRD, InnateDB; PMID 12716892]

Intercellular roles and location: adhesion, cell adhesion, cell surface, cell surface ligand, extracellular, intracellular, ligand, plasma membrane, plasma membrane transmembrane, transmembrane, transmembrane predicted

Target: ICAM1
Identifier: P05362
Protein name: Intercellular adhesion molecule 1